20-hydroxy prostaglandin E2 (cpd37587) in ModelSEED biochemistry

formula C20H31O6, charge -1; SMILES O=C([O-])CCC/C=C\C[C@H]1C(=O)C[C@@H](O)[C@@H]1/C=C/[C@@H](O)CCCCCO; InChIKey AZIGEYVZEVXWAD-NZGURKHLSA-M

Synonyms: (5Z,11alpha,13E,15S)-11,15,20-trihydroxy-9-oxoprosta-5,13-dien-1-oate; (5Z,13E,15S)-11a,15,20-trihydroxy-9-oxoprosta-5,13-dien-1-oate; (5Z,13E,15S)-11alpha,15,20-trihydroxy-9-oxoprosta-5,13-dien-1-oate; 20-hydroxy-PGE2(1-); 20-hydroxy-PGE2; 20-hydroxy-prostaglandin E2(1-); 20-hydroxyprostaglandin E2

MetaCyc CPD-24668; ChEBI 136653

Formed in:
- O2 + Dinoprostone + reduced [NADPH--hemoprotein reductase] <=> H2O + H+ + 20-hydroxy prostaglandin E2 + oxidized [NADPH--hemoprotein reductase] (rxn53319)
- O2 + Dinoprostone + Reduced flavin <=> H2O + H+ + Flavin + 20-hydroxy prostaglandin E2 (rxn58295)